One subsystem of Ecoli-GEM, a genome-scale metabolic model of Escherichia coli str. K-12 substr. MG1655: 4 reactions and 2 genes.

reaction | equation | compartment | EC | gene rule | PMID
ATP maintenance requirement | ATP + H2O => ADP + H+ + Phosphate | cytosol | 3.6.1.5, 3.6.3.34, 3.6.3.20, 3.6.3.53, 3.6.3.8, 3.6.3.32, 3.6.4.12, 3.6.3.48, 3.6.3.40, 3.6.3.9, 3.6.3.23, 3.6.3.22, 3.6.3.54, 3.6.3.1, 3.6.1.8, 3.6.3.29, 3.6.3.17, 3.6.3.50, 3.6.3.39, 3.6.3.19, 3.6.3.4, 3.6.3.35, 3.6.3.16, 3.6.4.4, 3.6.3.37, 3.6.4.8, 3.6.3.31, 3.6.3.6, 3.6.4.5, 3.6.3.52, 3.6.3.2, 3.6.3.14, 3.6.3.51, 3.6.3.25, 3.6.3.38, 3.6.3.33, 3.6.3.43, 3.6.4.10, 3.6.4.13, 3.6.3.3, 3.6.3.10, 3.6.3.24, 3.6.3.44, 3.6.3.15, 3.6.3.5, 3.6.1.3, 3.6.1.15, 3.6.4.2, 3.6.4.3, 3.6.3.42, 3.6.3.11, 3.6.3.28, 3.6.3.30, 3.6.4.1, 3.6.4.11, 3.6.3.47, 3.6.4.6, 3.6.3.36, 3.6.3.21, 3.6.3.12, 3.6.3.18, 3.6.3.26, 3.6.3.27, 3.6.3.7, 3.6.4.9, 3.6.4.7, 3.6.3.46, 3.6.3.41, 3.6.3.49 | - | -
E. coli biomass objective function (iML1515) - WT - with 75.37 GAM estimate | 0.000223 10-Formyltetrahydrofolate [cytosol] + 0.000223 2-Demethylmenaquinol 8 [cytosol] + 2.5e-05 [2Fe-2S] iron-sulfur cluster [cytosol] + 0.000248 [4Fe-4S] iron-sulfur cluster [cytosol] + 0.000223 5-Methyltetrahydrofolate [cytosol] + 0.000279 Acetyl-CoA [cytosol] + 0.000223 Adenosylcobalamin [cytosol] + 0.499149 L-Alanine [cytosol] + 0.000223 S-Adenosyl-L-methionine [cytosol] + 0.28742 L-Arginine [cytosol] + 0.234232 L-Asparagine [cytosol] + 0.234232 L-Aspartate [cytosol] + 75.5522 ATP [cytosol] + 2e-06 Biotin [cytosol] + 0.004952 Calcium [cytosol] + 0.000223 Chorismate [cytosol] + 0.004952 Chloride [cytosol] + 0.002944 Cardiolipin (tetrahexadecanoyl, n-C16:0) [periplasm] + 0.00229 Cardiolipin (tetrahexadec-9-enoyl, n-C16:1) [periplasm] + 0.00118 Cardiolipin (tetraoctadec-11-enoyl, n-C18:1) [periplasm] + 0.000168 Coenzyme A [cytosol] + 2.4e-05 Co2+ [cytosol] + 0.008151 Core oligosaccharide lipid A [extracellular space] + 0.129799 CTP [cytosol] + 0.000674 Copper [cytosol] + 0.088988 L-Cysteine [cytosol] + 0.024805 DATP [cytosol] + 0.025612 DCTP [cytosol] + 0.025612 DGTP [cytosol] + 0.024805 DTTP [cytosol] + 0.000223 Enterochelin [cytosol] + 0.000223 Flavin adenine dinucleotide oxidized [cytosol] + 0.006388 Fe2+ [cytosol] + 0.007428 Iron (Fe3+) [cytosol] + 0.255712 L-Glutamine [cytosol] + 0.255712 L-Glutamate [cytosol] + 0.595297 Glycine [cytosol] + 0.154187 Glycogen [cytosol] + 0.000223 Reduced glutathione [cytosol] + 0.209121 GTP [cytosol] + 70.0288 H2O [cytosol] + 0.000223 Heme O [cytosol] + 0.092056 L-Histidine [cytosol] + 0.282306 L-Isoleucine [cytosol] + 0.18569 Potassium [cytosol] + 0.437778 L-Leucine [cytosol] + 3e-06 Lipoate (protein bound) [cytosol] + 0.333448 L-Lysine [cytosol] + 3.1e-05 Malonyl CoA [cytosol] + 0.149336 L-Methionine [cytosol] + 0.008253 Magnesium [cytosol] + 0.000223 5,10-Methylenetetrahydrofolate [cytosol] + 0.000658 Manganese [cytosol] + 7e-06 Molybdate [cytosol] + 7e-06 Molybdopterin cytosine dinucleotide [cytosol] + 7e-06 Molybdopterin guanine dinucleotide [cytosol] + 0.000223 Menaquinol 8 [cytosol] + 0.001345 Two linked disacharide tripeptide murein units (uncrosslinked, middle of chain) [periplasm] + 0.000605 Two disacharide linked murein units, tripeptide crosslinked tetrapeptide (A2pm->D-ala) (middle of chain) [periplasm] + 0.005381 Two linked disacharide tetrapeptide murein units (uncrosslinked, middle of chain) [periplasm] + 0.005448 Two disacharide linked murein units, tetrapeptide corsslinked tetrapeptide (A2pm->D-ala) (middle of chain) [periplasm] + 0.000673 Three disacharide linked murein units (tetrapeptide crosslinked tetrapeptide (A2pm->D-ala) & tetrapeptide corsslinked tetrapeptide (A2pm->D-ala)) (middle of chain) [periplasm] + 0.001787 Nicotinamide adenine dinucleotide [cytosol] + 4.5e-05 Nicotinamide adenine dinucleotide - reduced [cytosol] + 0.000112 Nicotinamide adenine dinucleotide phosphate [cytosol] + 0.000335 Nicotinamide adenine dinucleotide phosphate - reduced [cytosol] + 0.012379 Ammonium [cytosol] + 0.000307 Nickel [cytosol] + 0.044164 Phosphatidylethanolamine (dihexadecanoyl, n-C16:0) [periplasm] + 0.03435 Phosphatidylethanolamine (dihexadec-9enoyl, n-C16:1) [periplasm] + 0.017704 Phosphatidylethanolamine (dioctadec-11-enoyl, n-C18:1) [periplasm] + 0.010599 Phosphatidylglycerol (dihexadecanoyl, n-C16:0) [periplasm] + 0.008244 Phosphatidylglycerol (dihexadec-9-enoyl, n-C16:1) [periplasm] + 0.004249 Phosphatidylglycerol (dioctadec-11-enoyl, n-C18:1) [periplasm] + 0.180021 L-Phenylalanine [cytosol] + 0.000223 Protoheme [cytosol] + 0.214798 L-Proline [cytosol] + 0.03327 Putrescine [cytosol] + 0.000223 Pyridoxal 5'-phosphate [cytosol] + 0.000223 Ubiquinol-8 [cytosol] + 0.000223 Riboflavin [cytosol] + 0.209684 L-Serine [cytosol] + 0.000223 Siroheme [cytosol] + 0.004126 Sulfate [cytosol] + 0.006744 Spermidine [cytosol] + 9.8e-05 Succinyl-CoA [cytosol] + 0.000223 5,6,7,8-Tetrahydrofolate [cytosol] + 0.000223 Thiamine diphosphate [cytosol] + 0.246506 L-Threonine [cytosol] + 0.055234 L-Tryptophan [cytosol] + 0.133993 L-Tyrosine [cytosol] + 5.5e-05 Undecaprenyl diphosphate [cytosol] + 0.140101 UTP [cytosol] + 0.411184 L-Valine [cytosol] + 0.000324 Zinc [cytosol] => 75.3772 ADP [cytosol] + 75.3772 H+ [cytosol] + 75.3732 Phosphate [cytosol] + 0.749831 Diphosphate [cytosol] | several | - | - | -
E. coli biomass objective function (iML1515) - core - with 75.37 GAM estimate | 0.000223 10-Formyltetrahydrofolate [cytosol] + 2.6e-05 [2Fe-2S] iron-sulfur cluster [cytosol] + 0.000223 2-Octaprenyl-6-hydroxyphenol [cytosol] + 0.00026 [4Fe-4S] iron-sulfur cluster [cytosol] + 0.513689 L-Alanine [cytosol] + 0.000223 S-Adenosyl-L-methionine [cytosol] + 0.295792 L-Arginine [cytosol] + 0.241055 L-Asparagine [cytosol] + 0.241055 L-Aspartate [cytosol] + 75.5522 ATP [cytosol] + 2e-06 Biotin [cytosol] + 0.005205 Calcium [cytosol] + 0.005205 Chloride [cytosol] + 0.000576 Coenzyme A [cytosol] + 2.5e-05 Co2+ [cytosol] + 0.133508 CTP [cytosol] + 0.000709 Copper [cytosol] + 0.09158 L-Cysteine [cytosol] + 0.026166 DATP [cytosol] + 0.027017 DCTP [cytosol] + 0.027017 DGTP [cytosol] + 0.026166 DTTP [cytosol] + 0.000223 Flavin adenine dinucleotide oxidized [cytosol] + 0.006715 Fe2+ [cytosol] + 0.007808 Iron (Fe3+) [cytosol] + 0.26316 L-Glutamine [cytosol] + 0.26316 L-Glutamate [cytosol] + 0.612638 Glycine [cytosol] + 0.215096 GTP [cytosol] + 70.0288 H2O [cytosol] + 0.094738 L-Histidine [cytosol] + 0.290529 L-Isoleucine [cytosol] + 0.195193 Potassium [cytosol] + 0.019456 KDO(2)-lipid IV(A) [extracellular space] + 0.450531 L-Leucine [cytosol] + 0.343161 L-Lysine [cytosol] + 0.153686 L-Methionine [cytosol] + 0.008675 Magnesium [cytosol] + 0.000223 5,10-Methylenetetrahydrofolate [cytosol] + 0.000691 Manganese [cytosol] + 7e-06 Molybdate [cytosol] + 0.013894 Two disacharide linked murein units, pentapeptide crosslinked tetrapeptide (A2pm->D-ala) (middle of chain) [periplasm] + 0.001831 Nicotinamide adenine dinucleotide [cytosol] + 0.000447 Nicotinamide adenine dinucleotide phosphate [cytosol] + 0.013013 Ammonium [cytosol] + 0.000323 Nickel [cytosol] + 0.063814 Phosphatidylethanolamine (dihexadecanoyl, n-C16:0) [periplasm] + 0.075214 Phosphatidylethanolamine (dihexadec-9enoyl, n-C16:1) [periplasm] + 0.185265 L-Phenylalanine [cytosol] + 0.000223 Protoheme [cytosol] + 0.221055 L-Proline [cytosol] + 0.000223 Pyridoxal 5'-phosphate [cytosol] + 0.000223 Riboflavin [cytosol] + 0.215792 L-Serine [cytosol] + 0.000223 Siroheme [cytosol] + 0.004338 Sulfate [cytosol] + 9.8e-05 Succinyl-CoA [cytosol] + 0.000223 5,6,7,8-Tetrahydrofolate [cytosol] + 0.000223 Thiamine diphosphate [cytosol] + 0.253687 L-Threonine [cytosol] + 0.056843 L-Tryptophan [cytosol] + 0.137896 L-Tyrosine [cytosol] + 5.5e-05 Undecaprenyl diphosphate [cytosol] + 0.144104 UTP [cytosol] + 0.423162 L-Valine [cytosol] + 0.000341 Zinc [cytosol] => 75.3772 ADP [cytosol] + 75.3772 H+ [cytosol] + 75.3732 Phosphate [cytosol] + 0.773903 Diphosphate [cytosol] | several | - | - | -
Nucleoside-triphosphatase (ATP) | ATP + H2O => ADP + H+ + Phosphate | cytosol | 3.6.1.5, 3.6.3.34, 3.6.3.20, 3.6.3.53, 3.6.3.8, 3.6.3.32, 3.6.4.12, 3.6.3.48, 3.6.3.40, 3.6.3.9, 3.6.3.23, 3.6.3.22, 3.6.3.54, 3.6.3.1, 3.6.1.8, 3.6.3.29, 3.6.3.17, 3.6.3.50, 3.6.3.39, 3.6.3.19, 3.6.3.4, 3.6.3.35, 3.6.3.16, 3.6.4.4, 3.6.3.37, 3.6.4.8, 3.6.3.31, 3.6.3.6, 3.6.4.5, 3.6.3.52, 3.6.3.2, 3.6.3.14, 3.6.3.51, 3.6.3.25, 3.6.3.38, 3.6.3.33, 3.6.3.43, 3.6.4.10, 3.6.4.13, 3.6.3.3, 3.6.3.10, 3.6.3.24, 3.6.3.44, 3.6.3.15, 3.6.3.5, 3.6.1.3, 3.6.1.15, 3.6.4.2, 3.6.4.3, 3.6.3.42, 3.6.3.11, 3.6.3.28, 3.6.3.30, 3.6.4.1, 3.6.4.11, 3.6.3.47, 3.6.4.6, 3.6.3.36, 3.6.3.21, 3.6.3.12, 3.6.3.18, 3.6.3.26, 3.6.3.27, 3.6.3.7, 3.6.4.9, 3.6.4.7, 3.6.3.46, 3.6.3.41, 3.6.3.49 | hscC [b0650] or rsgA [b4161] | -

Genes: hscC, rsgA

Subsystem: Biomass and maintenance functions